# HNRNPH1
Type: protein
Organism: Homo sapiens
Identifier: P31943
Protein name: Heterogeneous nuclear ribonucleoprotein H

Curated causal relations that act on it:
PTBP2 (Polypyrimidine tract-binding protein 2) up-regulates the activity of HNRNPH1 by binding.
  Evidence (PMID 11003644; Homo sapiens, HeLa cell): Splicing of the c-src N1 exon in neuronal cells depends in part on an intronic cluster of RNA regulatory elements called the downstream control sequence (DCS).  nPTB binds more stably to the DCS RNA than PTB does but is a weaker repressor of splicing in vitro. nPTB also greatly enhances the binding of two other proteins, hnRNP H and KSRP, to the DCS RNA.

MAPK1 (Mitogen-activated protein kinase 1) acts, with unknown effect, on HNRNPH1 by phosphorylation at Ser104 (LKHTGPNsPDTANDG).
  Evidence (PMID 22028470; Mus musculus, NIH-3T3 cell): We have optimized a chemical genetic system using analog-sensitive ERK2, a form of ERK2 engineered to use an analog of adenosine 5'-triphosphate (ATP), to tag and isolate ERK2 substrates in vitro. This approach identified 80 proteins phosphorylated by ERK2, 13 of which are known ERK2 substrates. With this improved methodology, we detected 98 sites directly phosphorylated by ERK2 on 80 proteins from NIH 3T3-L1 fibroblasts. Thirteen of these proteins are known substrates and the rest represent previously unknown kinase/substrate interactions. (table1)